Disease: DOORS syndrome
KEGG disease H02218
Also called: Eronen syndrome; Digitorenocerebral syndrome
Category: Congenital malformation

DOORS syndrome (deafness, onychodystrophy, osteodystrophy, mental retardation, and seizures) is a rare autosomal recessive disorder. The hallmarks of the syndrome include sensorineural hearing loss, hypoplastic or absent nails on the hands and feet, small or absent distal phalanges of the hands and feet, and mental retardation. As a probable cause of DOORS syndrome, mutations in TBC1D24 have been identified.

Genes
  TBC1D24 (TBC1 domain family member 24)

Classification
  Human diseases in ICD-11 classification > 20 Developmental anomalies > Multiple developmental anomalies or syndromes > LD27  Syndromes with skin or mucosal anomalies as a major feature

Cross-references
  ICD-11: LD27.0Y
  MeSH: C563052
  OMIM: 220500

References
  James AW et al. DOOR syndrome: clinical report, literature review and discussion of natural history. Am J Med Genet A 143A:2821-31 (2007) doi:10.1002/ajmg.a.32054
  Campeau PM et al. The genetic basis of DOORS syndrome: an exome-sequencing study. Lancet Neurol 13:44-58 (2014) doi:10.1016/S1474-4422(13)70265-5
